Organism: Pseudomonas aeruginosa PAO1
Location: Outer Membrane Vesicle

Protein: conserved hypothetical protein (PA4426); also called yraP